Regulon: Cobalamin regulon
Species: Thermosipho melanesiensis BI429
Database: RegPrecise 3
Biological process: Cobalamin biosynthesis
Effector: Adenosylcobalamin
Regulator family: RF00174
Regulog: Cobalamin - Thermotogales
Regulator type: RNA regulatory element
Size: 35 genes in 4 operons
Method: comparative genomics reconstruction; positions are relative to the first gene's start codon

Regulated operons:
Operon btuF-btuC
  Element: TGATATAATTATGTT... at -242 (score 99.4)
  btuF (Tmel_0038): Vitamin B12 ABC transporter, B12-binding component BtuF
  btuC (Tmel_0039): Vitamin B12 ABC transporter, permease component BtuC
Operon sucC-sucD-Tmel_1872
  Element: ATAACCAATGGAATA... at -242 (score 132.1)
  sucC (Tmel_1870): Succinyl-CoA ligase [ADP-forming] beta chain (EC 6.2.1.5)
  sucD (Tmel_1871): Succinyl-CoA ligase [ADP-forming] alpha chain (EC 6.2.1.5)
  Tmel_1872: Predicted permease
Operon cobT-cbiX-cbiC-cbiD-cbiE-cbiT-cbiL-cbiF-cbiG-cbiH-cbiJ-Tmel_0706-Tmel_0707-cysG-hemB-cysG1-hemL-cbiM-cbiN-cbiQ-cbiO-Tmel_0716
  Element: AATAATAAAACATCT... at -233 (score 134.7)
  cobT (Tmel_0695): Nicotinate-nucleotide--dimethylbenzimidazole phosphoribosyltransferase (EC 2.4.2.21)
  cbiX (Tmel_0696): Sirohydrochlorin cobaltochelatase (EC 4.99.1.3)
  cbiC (Tmel_0697): Cobalt-precorrin-8x methylmutase (EC 5.4.1.2)
  cbiD (Tmel_0698): Cobalt-precorrin-6 synthase, anaerobic
  cbiE (Tmel_0699): Cobalt-precorrin-6y C5-methyltransferase (EC 2.1.1.-)
  cbiT (Tmel_0700): Cobalt-precorrin-6y C15-methyltransferase [decarboxylating] (EC 2.1.1.-)
  cbiL (Tmel_0701): Cobalt-precorrin-2 C20-methyltransferase (EC 2.1.1.130)
  cbiF (Tmel_0702): Cobalt-precorrin-4 C11-methyltransferase (EC 2.1.1.133)
  cbiG (Tmel_0703): Cobalamin biosynthesis protein CbiG
  cbiH (Tmel_0704): Cobalt-precorrin-3b C17-methyltransferase
  cbiJ (Tmel_0705): Cobalt-precorrin-6x reductase (EC 1.3.1.54)
  Tmel_0706: Glutamyl-tRNA reductase (EC 1.2.1.70)
  Tmel_0707: Porphobilinogen deaminase (EC 2.5.1.61)
  cysG (Tmel_0708): cobA
  hemB (Tmel_0709): Porphobilinogen synthase (EC 4.2.1.24)
  cysG1 (Tmel_0710): Precorrin-2 oxidase (EC 1.3.1.76) / Sirohydrochlorin ferrochelatase (EC 4.99.1.4)
  hemL (Tmel_0711): Glutamate-1-semialdehyde aminotransferase (EC 5.4.3.8)
  cbiM (Tmel_0712): Substrate-specific component CbiM of cobalt ECF transporter
  cbiN (Tmel_0713): Additional substrate-specific component CbiN of cobalt ECF transporter
  cbiQ (Tmel_0714): Transmembrane component CbiQ of energizing module of cobalt ECF transporter
  cbiO (Tmel_0715): ATPase component CbiO of energizing module of cobalt ECF transporter
  Tmel_0716: Putative ATP binding protein
Operon cobT-cobU-Tmel_0856-cobS-cbiP-cbiB-cobD-btuR
  Element: TATAAATTGTTACTA... at -219 (score 113.9)
  cobT (Tmel_0854): Nicotinate-nucleotide--dimethylbenzimidazole phosphoribosyltransferase (EC 2.4.2.21)
  cobU (Tmel_0855): Adenosylcobinamide-phosphate guanylyltransferase (EC 2.7.7.62)
  Tmel_0856: Putative xylose isomerase domain protein
  cobS (Tmel_0857): Cobalamin synthase
  cbiP (Tmel_0858): Cobyric acid synthase
  cbiB (Tmel_0859): Adenosylcobinamide-phosphate synthase
  cobD (Tmel_0860): L-threonine 3-O-phosphate decarboxylase (EC 4.1.1.81)
  btuR (Tmel_0861): Cob(I)alamin adenosyltransferase (EC 2.5.1.17)
